Target: APTX
Organism: Homo sapiens
Identifier: Q7Z2E3
Protein name: Aprataxin

Regulation collected from pathway and interaction resources:
- PARP1 (Poly [ADP-ribose] polymerase 1) activates APTX [HINT, HPRD, IntAct, Lit-BM-17, SPIKE; PMID 15044383, 15555565, 35271311, 16713569, 19643912]
- PRKCG (Protein kinase C gamma type) activates APTX [PhosphoSite, SIGNOR, iPTMnet; PMID 19561170]
- Phosphorylation at Thr125 by PRKCG [PhosphoSite, SIGNOR; PMID 19561170]
- Binding partners, no direction known: CALCOCO1 [HPRD, SPIKE; PMID 16713569]; CEP350 [HPRD, SPIKE; PMID 16713569, 17145710]; CNTROB [HPRD, SPIKE; PMID 16713569, 17145710]; HIVEP1 [HPRD, SPIKE; PMID 16713569]; MAPKBP1 [HPRD, SPIKE; PMID 16713569, 17145710]; MBP [HPRD, SPIKE; PMID 16713569]; PICK1 [HPRD, SPIKE; PMID 16713569]; SYT17 [HPRD, SPIKE; PMID 16713569, 17145710]; TRIM37 [HPRD, SPIKE; PMID 16713569]; TSPYL2 [HPRD, SPIKE; PMID 16713569]; XRCC1 [HINT, HPRD, IntAct, Lit-BM-17, SPIKE; PMID 15044383, 15367657, 15380105, 15555565, 16713569, 16964241, 26496610]; XRCC4 [HINT, HPRD, IntAct, Lit-BM-17, SPIKE; PMID 15380105, 16439205, 33961781, 16713569, 16964241, 26186194, 19442253]; ZNF639 [HPRD, SPIKE; PMID 16713569]

Intercellular roles and location: intracellular